Complex Alcohol Metabolism in Saccharomyces cerevisiae S288C
Subsystem of iMM904, a genome-scale metabolic model of Saccharomyces cerevisiae S288C. It holds 27 reactions and 18 genes.

1. Aldehyde dehydrogenase  2 methylbutanol  NAD   mitochondrial, EC 1.1.1.1, 1.1.1.2
   2 methylbutyraldehyde + H+ + NADH -> 2 methyl 1 butanol + NAD+  (mitochondria)
   Genes: ADH3

2. Aldehyde dehydrogenase  isobutyl alcohol  NAD   mitochondrial, EC 1.1.1.1
   2 methylpropanal + H+ + NADH -> Isobutyl alcohol + NAD+  (mitochondria)
   Genes: ADH3

3. Aldehyde dehydrogenase  isoamyl alcohol  NAD   mitochondrial, EC 1.1.1.265, 1.1.1.1
   3 Methylbutanal + H+ + NADH -> Isoamyl alcohol + NAD+  (mitochondria)
   Genes: ADH3

4. Aldehyde dehydrogenase  2 phenylethanol  NAD   mitochondrial, EC 1.1.1.90, 1.1.1.1
   H+ + NADH + Phenylacetaldehyde -> 2 phenylethanol + NAD+  (mitochondria)
   Genes: ADH3

5. Aldehyde dehydrogenase  tryptophol  NAD, EC 1.1.1.190
   H+ + Indole 3 acetaldehyde + NADH -> Indole 3 ethanol + NAD+  (cytosol)
   Genes: ADH4 or SFA1 or ADH2 or ADH5 or ADH1

6. Aldehyde dehydrogenase  tryptophol  NAD   mitochondrial, EC 1.1.1.190
   H+ + Indole 3 acetaldehyde + NADH -> Indole 3 ethanol + NAD+  (mitochondria)
   Genes: ADH3

7. 3 Isopropylmalate 3 methyltransferase
   3-Carboxy-2-hydroxy-4-methylpentanoate + S-Adenosyl-L-methionine -> 3 isopropylmalate methyl ester + S-Adenosyl-L-homocysteine  (cytosol)
   Genes: TMT1

8. 3 Methyl 2 oxobutanoate decarboxylase, EC 4.1.1.72
   3-Methyl-2-oxobutanoate + H+ -> 2 methylpropanal + CO2  (cytosol)
   Genes: PDC5 or PDC1 or (PDC6 and PDC6)

9. Aldehyde dehydrogenase  isobutyl alcohol  NAD, EC 1.1.1.1
   2 methylpropanal + H+ + NADH -> Isobutyl alcohol + NAD+  (cytosol)
   Genes: ADH4 or ADH5 or SFA1 or ADH1 or ADH2

10. Alcohol Acetyltransferase  isobutyl alcohol
   Acetyl-CoA + Isobutyl alcohol -> CoA + Isobutyl acetate  (cytosol)
   Genes: ATF1 or ATF2

11. Isobutyl acetate hydrolyzing esterase, EC 3.1
   H2O + Isobutyl acetate -> Acetate + H+ + Isobutyl alcohol  (cytosol)
   Genes: IAH1

12. Aldehyde dehydrogenase  isobutyl alcohol  NADP, EC 1.1.1.21, 1.1.1.1
   2 methylpropanal + H+ + NADPH -> Isobutyl alcohol + NADP+  (cytosol)
   Genes: CSG2 or ADH6

13. 3 Methyl 2 oxopentanoate decarboxylase, EC 4.1.1.72
   (S)-3-Methyl-2-oxopentanoate + H+ -> 2 methylbutyraldehyde + CO2  (cytosol)
   Genes: PDC1 or THI3 or PDC5 or PDC6 or ARO10

14. Aldehyde dehydrogenase  2 methylbutanol  NAD, EC 1.1.1.1, 1.1.1.2
   2 methylbutyraldehyde + H+ + NADH -> 2 methyl 1 butanol + NAD+  (cytosol)
   Genes: ADH5 or ADH2 or SFA1 or ADH4 or ADH1

15. Alcohol Acetyltransferase  2 methylbutanol
   2 methyl 1 butanol + Acetyl-CoA -> 2 methylbutyl acetate + CoA  (cytosol)
   Genes: ATF1 or ATF2

16. Aldehyde dehydrogenase  2 methylbutanol  NADP, EC 1.1.1.21, 1.1.1.2
   2 methylbutyraldehyde + H+ + NADPH -> 2 methyl 1 butanol + NADP+  (cytosol)
   Genes: YPR1 or ADH6 or CSG2

17. 4 Methyl 2 oxopentanoate decarboxylase, EC 4.1.1.1
   4-Methyl-2-oxopentanoate + H+ -> 3 Methylbutanal + CO2  (cytosol)
   Genes: THI3 or ARO10

18. Aldehyde dehydrogenase  isoamyl alcohol  NAD, EC 1.1.1.265, 1.1.1.1
   3 Methylbutanal + H+ + NADH -> Isoamyl alcohol + NAD+  (cytosol)
   Genes: SFA1 or ADH4 or ADH2 or ADH1 or ADH5

19. Alcohol Acetyltransferase  isoamyl alcohol, EC 2.3.1.84
   Acetyl-CoA + Isoamyl alcohol -> CoA + Isoamyl acetate  (cytosol)
   Genes: ATF1 or ATF2

20. Isoamyl acetate hydrolyzing esterase, EC 3.1
   H2O + Isoamyl acetate -> Acetate + H+ + Isoamyl alcohol  (cytosol)
   Genes: IAH1

21. Aldehyde dehydrogenase  isoamyl alcohol  NADP, EC 1.1.1.265
   3 Methylbutanal + H+ + NADPH -> Isoamyl alcohol + NADP+  (cytosol)
   Genes: ADH6 or CSG2

22. Phenylpyruvate decarboxylase, EC 4.1.1.-, 4.1.1.43
   H+ + Phenylpyruvate -> CO2 + Phenylacetaldehyde  (cytosol)
   Genes: PDC1 or PDC5 or PDC6 or ARO10

23. Aldehyde dehydrogenase  2 phenylethanol  NAD, EC 1.1.1.90, 1.1.1.1
   H+ + NADH + Phenylacetaldehyde -> 2 phenylethanol + NAD+  (cytosol)
   Genes: ADH4 or ADH2 or SFA1 or ADH1 or ADH5

24. Alcohol Acetyltransferase  Phenylethanol alcohol, EC 2.3.1.224
   2 phenylethanol + Acetyl-CoA -> CoA + Phenethyl acetate  (cytosol)
   Genes: ATF1 or ATF2

25. Aldehyde dehydrogenase  2 phenylethanol  NADP, EC 1.1.1.21
   H+ + NADPH + Phenylacetaldehyde -> 2 phenylethanol + NADP+  (cytosol)
   Genes: ADH6 or CSG2

26. Ethyl acetate hydrolyzing esterase
   Acetic ester + H2O -> Acetate + Ethanol + H+  (cytosol)
   Genes: IAH1

27. Alcohol Acetyltransferase  ethanol
   Acetyl-CoA + Ethanol -> Acetic ester + CoA  (cytosol)
   Genes: ATF1 or ATF2